Drug: Green tea leaf (Non-JPS)
KEGG drug D06903
Also called: Cameliae sinesis folium; Theae folium; Chayo; Saicha

Properties:
- Source: Camellia sinensis (Thea sinensis) kuntze
- Component: Caffeine, Theophylline, Xanthine Kaemphetrin, Quertrin, Quercetin, Theatannin, (-)-Epigallocatechin, (-)-Epicatechin, Catechin, Gallocatechin beta-hexenal, Isobutylaldehyde, Butyric acid, Saponin, Steroid, Triterpenoid, Amino acid, Vitamins

Efficacy:
- Diuretic

Classification:
- Therapeutic category of drugs in Japan > 5  Crude drugs and Chinese medicine formulations > 51  Crude drugs > 510  Crude drugs > 5100  Crude drugs
- Risk category of Japanese OTC drugs > Third-class OTC drugs > Crude drugs > Theae folium
- Risk category of Japanese OTC drugs > Third-class OTC drugs > Crude drugs > Thea sinensis leaf
- Traditional Chinese Medicine in Japan > Crude drugs > Drugs for dampness > Diuretic drugs
- Crude drugs > Dicot plants: asterids > Theaceae (tea family)
- Drugs listed in the Japanese Pharmacopoeia > Crude drugs (non-JPS)

Comment:
- Theaceae (tea family) green tea leaf
- Therapeutic category: 5100
- Product: D06903<JP>

Cross-references:
- PubChem: 51091245
